EC 2.1.1.165: methyl halide transferase

Other names: methyl chloride transferase
Class: Transferases (EC 2.-.-.-) > Transferring one-carbon groups (EC 2.1.-.-) > Methyltransferases (EC 2.1.1.-)
Reaction catalysed:
- iodide + S-adenosyl-L-methionine = iodomethane + S-adenosyl-L-homocysteine
Rhea reactions: iodide + S-adenosyl-L-methionine = iodomethane + S-adenosyl-L-homocysteine (RHEA:27357); chloride + S-adenosyl-L-methionine = chloromethane + S-adenosyl-L-homocysteine (RHEA:27361); bromide + S-adenosyl-L-methionine = bromomethane + S-adenosyl-L-homocysteine (RHEA:27365)
Comments:
- This enzyme contributes to the methyl halide emissions from Arabidopsis.

Swiss-Prot proteins (1 in 1 organisms):
- Batis maritima (Maritime saltwort): BMCT (Q9ZSZ7)
